L-methionine biosynthesis via salvage pathway in Drosophila grimshawi (Hawaiian fruit fly) (Idiomyia grimshawi)

Class: Amino-acid biosynthesis

Sub-pathway: L-methionine from S-methyl-5-thio-alpha-D-ribose 1-phosphate
Step 1 of 6: Methylthioribose-1-phosphate isomerase, gene GH21593, UniProt B4JRX2, EC 5.3.1.23
  5-(methylsulfanyl)-alpha-D-ribose 1-phosphate = 5-(methylsulfanyl)-D-ribulose 1-phosphate [RHEA:19989]
  Location: Cytoplasm. Nucleus
  Function: Catalyzes the interconversion of methylthioribose-1-phosphate (MTR-1-P) into methylthioribulose-1-phosphate (MTRu-1-P).
  Evidence for the pathway: by sequence model
Step 2 of 6: Probable methylthioribulose-1-phosphate dehydratase, gene GH11851, UniProt B4JLL3, EC 4.2.1.109
  5-(methylsulfanyl)-D-ribulose 1-phosphate = 5-methylsulfanyl-2,3-dioxopentyl phosphate + H2O [RHEA:15549]
  Cofactors: Zn(2+)
  Location: Cytoplasm
  Function: Catalyzes the dehydration of methylthioribulose-1-phosphate (MTRu-1-P) into 2,3-diketo-5-methylthiopentyl-1-phosphate (DK-MTP-1-P).
  Evidence for the pathway: by sequence model
Step 3 of 6: Enolase-phosphatase E1, gene GH22720, UniProt B4JSP3, EC 3.1.3.77
  5-methylsulfanyl-2,3-dioxopentyl phosphate + H2O = 1,2-dihydroxy-5-(methylsulfanyl)pent-1-en-3-one + phosphate [RHEA:21700]
  Cofactors: Mg(2+)
  Location: Cytoplasm. Nucleus
  Evidence for the pathway: by sequence model
Step 4 of 6: Enolase-phosphatase E1, gene GH22720, UniProt B4JSP3, EC 3.1.3.77
  5-methylsulfanyl-2,3-dioxopentyl phosphate + H2O = 1,2-dihydroxy-5-(methylsulfanyl)pent-1-en-3-one + phosphate [RHEA:21700]
  Cofactors: Mg(2+)
  Location: Cytoplasm. Nucleus
  Function: Bifunctional enzyme that catalyzes the enolization of 2,3-diketo-5-methylthiopentyl-1-phosphate (DK-MTP-1-P) into the intermediate 2-hydroxy-3-keto-5-methylthiopentenyl-1-phosphate (HK-MTPenyl-1-P), which is then dephosphorylated to form the acireductone 1,2-dihydroxy-3-keto-5-methylthiopentene (DHK-MTPene).
  Evidence for the pathway: by sequence model
